NPAS2: pathway-derived functional interactions
Reactome functional interaction network. Organism: Homo sapiens.

NPAS2 acts on and is inhibited (-) by [activation, inhibition] BHLHE40, CIPC, CREM, HDAC3, NCOR1, NR1D1, SIK1.
NPAS2 is functionally linked, without direction, to [same complex, same reaction, shared input] CREBBP.
NPAS2 is functionally linked, without direction, to [same complex, shared input] CRY1, CRY2, KMT2A.
NPAS2 is functionally linked, without direction, to [same reaction] BMAL2, CARM1, CHD9, CREB1, CRTC1, EP300, HELZ2, MED1, NCOA1, NCOA2, NCOA6, NRIP1, PPARA, PPARGC1A, RBM4, RORA, RXRA, SMARCD3, TBL1X, TBL1XR1, TGS1.
NPAS2 is inhibited by (-) [inhibition, same complex, same reaction, shared input] CLOCK.
NPAS2 is inhibited by (-) [inhibition, same complex, shared input] BMAL1.